Malonyl-CoA biosynthesis in Bordetella avium (strain 197N)

Class: Lipid metabolism

Sub-pathway: malonyl-CoA from acetyl-CoA
Step 1 of 1: Acetyl-coenzyme A carboxylase carboxyl transferase subunit alpha, gene accA (BAV2560), UniProt Q2KX40, EC 2.1.3.15
  N(6)-carboxybiotinyl-L-lysyl-[protein] + acetyl-CoA = N(6)-biotinyl-L-lysyl-[protein] + malonyl-CoA [RHEA:54728]
  Location: Cytoplasm
  Evidence for the pathway: by sequence model
